Pathway: protoheme biosynthesis
Organism: Chlamydia trachomatis serovar L2 (strain ATCC VR-902B / DSM 19102 / 434/Bu)

Class: Porphyrin-containing compound metabolism

Sub-pathway: protoheme from protoporphyrin-IX
Step 1 of 1: Ferrochelatase, gene hemH (CTL0746), UniProt B0B858, EC 4.98.1.1
  heme b + 2 H(+) = protoporphyrin IX + Fe(2+) [RHEA:22584]
  Location: Cytoplasm
  Evidence for the pathway: by sequence model
